mature-tRNA (cpd28519) in ModelSEED biochemistry

Synonyms: mature tRNA

MetaCyc mature-tRNA

Formed in:
- H2O + tRNA-precursors <=> SS-Oligoribonucleotides + mature-tRNA (rxn17827, EC 3.1.26.11)
- NAD + 2-phospho-ligated-tRNA <=> Nicotinamide + ADP-ribose 1'',2''-phosphate + mature-tRNA (rxn49536)